MNXR166031: chlorophyllase

Reaction: H(+) + phytol + a chlorophyllide = a chlorophyll + H2O
Mass and charge balanced.
Compounds:
- H(+) (MNXM1; mnx:PROTON), H, charge 1, SMILES [H+]
- phytol (MNXM2712; chebi:17327), C20H40O, charge 0, SMILES C/C(=C\CO)CCC[C@H](C)CCC[C@H](C)CCCC(C)C
- a chlorophyllide (MNXM742279; chebi:139292), C29H18MgN4O5*4, charge -2, SMILES [*]C1=C([*])C2=[N+]3C1=CC1=C([*])C([*])=C4C=C5[C@@H](C)[C@H](CCC(=O)[O-])C6=[N+]5[Mg-2]3(N14)N1C(=C2)C(C)=C2C(=O)[C-](C(=O)OC)C6=C21
- a chlorophyll (MNXM742278; chebi:139291), C49H57MgN4O5*4, charge -1, SMILES [*]C1=C([*])C2=[N+]3C1=CC1=C([*])C([*])=C4C=C5[C@@H](C)[C@H](CCC(=O)OC/C=C(\C)CCC[C@H](C)CCC[C@H](C)CCCC(C)C)C6=[N+]5[Mg-2]3(N14)N1C(=C2)C(C)=C2C(=O)[C-](C(=O)OC)C6=C21
- H2O (WATER; mnx:WATER), H2O, charge 0, SMILES [H]O[H]
EC numbers: 3.1.1.14 (chlorophyllase)

The same reaction in each source database:
- Rhea 19605: a chlorophyll + H2O = a chlorophyllide + phytol + H(+)
